Sodium Acetate
Mus musculus, Comparative Toxicogenomics Database, MeSH D019346

Sodium Acetate results in decreased expression of mRNA:
- Acan, Col2a1, Comp, Csgalnact1, Matn1, Slc35d1, Sox9, Trpv4 (PMID 40403335)

Sodium Acetate results in increased expression of mRNA:
- Calcr, Ocstamp (PMID 40403335)

Sodium Acetate results in increased phosphorylation of protein:
- Mapk1, Mapk3 (PMID 40403335)

Sodium Acetate results in decreased expression of protein:
- Runx2, Sox9 (PMID 40403335)

Interactions in context:
- trametinib inhibits the reaction [Sodium Acetate results in decreased expression of ACAN mRNA] (PMID 40403335)
- Sodium Acetate inhibits the reaction [Cisplatin results in increased cleavage of CASP3 protein] (PMID 36372261)
- Sodium Acetate inhibits the reaction [Cisplatin results in increased cleavage of CASP7 protein] (PMID 36372261)
- Sodium Acetate inhibits the reaction [Cisplatin results in decreased expression of CAT protein] (PMID 36372261)
- trametinib inhibits the reaction [Sodium Acetate results in decreased expression of COL2A1 mRNA] (PMID 40403335)
- Sodium Acetate promotes the reaction [Tetrachlorodibenzodioxin results in increased expression of CYP1A1 mRNA] (PMID 31621310)
- Sodium Acetate promotes the reaction [biochanin A results in increased expression of CYP1B1 mRNA] (PMID 31621310)
- Sodium Acetate promotes the reaction [Tetrachlorodibenzodioxin results in increased expression of CYP1B1 mRNA] (PMID 31621310)
- [Sodium Acetate co-treated with Butyric Acid co-treated with sodium propionate] inhibits the reaction [Fluorides results in increased expression of IFNG mRNA] (PMID 37269894)
- [Sodium Acetate co-treated with Butyric Acid co-treated with sodium propionate] inhibits the reaction [Fluorides results in increased expression of IKBKB mRNA] (PMID 37269894)
- [Sodium Acetate co-treated with Butyric Acid co-treated with sodium propionate] inhibits the reaction [Fluorides results in increased expression of IKBKB protein] (PMID 37269894)
- [Sodium Acetate co-treated with Butyric Acid co-treated with sodium propionate] inhibits the reaction [Fluorides results in increased expression of IL6 mRNA] (PMID 37269894)
- trametinib inhibits the reaction [Sodium Acetate results in increased phosphorylation of MAPK1 protein] (PMID 40403335)
- trametinib inhibits the reaction [Sodium Acetate results in increased phosphorylation of MAPK3 protein] (PMID 40403335)
- [Sodium Acetate co-treated with Butyric Acid co-treated with sodium propionate] inhibits the reaction [Fluorides results in increased expression of MYD88 mRNA] (PMID 37269894)
- Sodium Acetate inhibits the reaction [[Ionomycin co-treated with Tetradecanoylphorbol Acetate] affects the localization of NFATC2 protein] (PMID 17615583)
- [Sodium Acetate co-treated with Butyric Acid co-treated with sodium propionate] inhibits the reaction [Fluorides results in decreased expression of NFKBIA protein] (PMID 37269894)
- [Sodium Acetate co-treated with Butyric Acid co-treated with sodium propionate] inhibits the reaction [Fluorides results in increased expression of and results in increased phosphorylation of RELA protein] (PMID 37269894)
- [Sodium Acetate co-treated with Butyric Acid co-treated with sodium propionate] inhibits the reaction [Fluorides results in increased expression of RELA mRNA] (PMID 37269894)
- Sodium Acetate inhibits the reaction [Cisplatin results in decreased expression of SOD2 protein] (PMID 36372261)
- [Sodium Acetate co-treated with Butyric Acid co-treated with sodium propionate] inhibits the reaction [Fluorides results in increased expression of TGFB1 mRNA] (PMID 37269894)
- [Sodium Acetate co-treated with Butyric Acid co-treated with sodium propionate] inhibits the reaction [Fluorides results in increased expression of TLR2 mRNA] (PMID 37269894)
- [Sodium Acetate co-treated with Butyric Acid co-treated with sodium propionate] inhibits the reaction [Fluorides results in increased expression of TLR2 protein] (PMID 37269894)
- [Sodium Acetate co-treated with Butyric Acid co-treated with sodium propionate] inhibits the reaction [Fluorides results in increased expression of TLR4 mRNA] (PMID 37269894)
- [Sodium Acetate co-treated with Butyric Acid co-treated with sodium propionate] inhibits the reaction [Fluorides results in increased expression of TLR4 protein] (PMID 37269894)
- [Sodium Acetate co-treated with Butyric Acid co-treated with sodium propionate] inhibits the reaction [Fluorides results in increased expression of TNF mRNA] (PMID 37269894)
- Sodium Acetate promotes the reaction [Tetrachlorodibenzodioxin results in increased expression of UGT1A1 mRNA] (PMID 31621310)

Effects on cell and tissue processes:
- Sodium Acetate inhibits the reaction [Cisplatin results in increased apoptotic process], in Kidney Glomerulus, Cell Line (PMID 36372261)
- Sodium Acetate inhibits the reaction [Cisplatin affects cellular senescence], in Kidney Glomerulus, Cell Line (PMID 36372261)
- Sodium Acetate results in decreased chondrocyte differentiation, in Chondrocytes, Cell Line, Tumor (PMID 40403335)
- Sodium Acetate inhibits the reaction [Cisplatin affects metabolic process], in Kidney Glomerulus, Cell Line (PMID 36372261)
- Sodium Acetate inhibits the reaction [Cisplatin results in increased reactive oxygen species biosynthetic process], in Kidney Glomerulus, Cell Line (PMID 36372261)
- Sodium Acetate inhibits the reaction [Cisplatin affects regulation of G2/M transition of mitotic cell cycle], in Kidney Glomerulus, Cell Line (PMID 36372261)
